Arginine degradation; Arginine biosynthesis: artP, artI, artQ, artM (SMP0526063)

Organism: Escherichia coli K-12
Category: Metabolite Pathway / Signaling

Genes in the diagram
artP, argR, crp, artQ, artI, artM, artJ

Compounds and other labels in the diagram
Adenosine diphosphate; Adenosine triphosphate; L-Arginine; Phosphorus; Promoter; terminator; Water

Description
Regulation of the artPIQM operon is controlled by the repressor argR (arginine repressor) and activated by high concentrations of Arginine. ArgR binds to the promoter, inhibiting crp from binding and transcribing the operon. Arginine is brought into the cell by the artPIQM transporter (which uses ATP and water). When arginine is in high concentration, argR releases the promoter, therefore allowing crp to bind to the promoter. The operon produces two transporters: artPQMJ and artPIQM used in arginine transport.

References
PMID 31354664, PMID 22082910, PMID 8801422, PMID 3116542, PMID 17850814, PMID 3149585, PMID 9278503, PMID 6280141, PMID 6280140